Pathway: L-asparagine biosynthesis
Organism: Streptococcus pneumoniae (strain JJA)

Class: Amino-acid biosynthesis

Sub-pathway: L-asparagine from L-aspartate (ammonia route)
Step 1 of 1: Aspartate--ammonia ligase, gene asnA (SPJ_1964), UniProt C1CGQ3, EC 6.3.1.1
  L-aspartate + NH4(+) + ATP = L-asparagine + AMP + diphosphate + H(+) [RHEA:11372]
  Location: Cytoplasm
  Evidence for the pathway: by sequence model
